quercetin 3,7-O-diglucoside (cpd25008) in ModelSEED biochemistry

formula C27H29O17, charge -1, mass 626.0; SMILES O=c1c(O[C@@H]2O[C@H](CO)[C@@H](O)[C@H](O)[C@H]2O)c(-c2ccc(O)c(O)c2)oc2cc(O[C@@H]3O[C@H](CO)[C@@H](O)[C@H](O)[C@H]3O)cc([O-])c12; InChIKey BNSCASRSSGJHQH-DEFKTLOSSA-M

MetaCyc CPD-8033

Formed in:
- glucosyl 3-quercetin + UDP-GLUCOSE <=> UDP + quercetin 3,7-O-diglucoside (rxn24739, EC 2.4.1.-)
- UDP-glucose + glucosyl 3-quercetin <=> UDP + quercetin 3,7-O-diglucoside (rxn24740, EC 2.4.1.-)
- UDP-glucose + Quercetin 7-O-glucoside => UDP + quercetin 3,7-O-diglucoside (rxn45745)